Pathway: L-valine biosynthesis
Organism: Methanosarcina acetivorans (strain ATCC 35395 / DSM 2834 / JCM 12185 / C2A)

Class: Amino-acid biosynthesis

Sub-pathway: L-valine from pyruvate
Step 2 of 4: Ketol-acid reductoisomerase (NADP(+)), gene ilvC (MA_3790), UniProt Q8TJJ4, EC 1.1.1.86
  (2R)-2,3-dihydroxy-3-methylbutanoate + NADP(+) = (2S)-2-acetolactate + NADPH + H(+) [RHEA:22068]
  (2R,3R)-2,3-dihydroxy-3-methylpentanoate + NADP(+) = (S)-2-ethyl-2-hydroxy-3-oxobutanoate + NADPH + H(+) [RHEA:13493]
  Cofactors: Mg(2+)
  Evidence for the pathway: by sequence model
Step 3 of 4: Dihydroxy-acid dehydratase 1, gene ilvD1 (MA_1802), UniProt Q8TPV2, EC 4.2.1.9
  (2R)-2,3-dihydroxy-3-methylbutanoate => 3-methyl-2-oxobutanoate + H2O [RHEA:24809]
  (2R,3R)-2,3-dihydroxy-3-methylpentanoate => (S)-3-methyl-2-oxopentanoate + H2O [RHEA:27694]
  Cofactors: [2Fe-2S] cluster, Mg(2+)
  Function: Functions in the biosynthesis of branched-chain amino acids. Catalyzes the dehydration of (2R,3R)-2,3-dihydroxy-3-methylpentanoate (2,3-dihydroxy-3-methylvalerate) into 2-oxo-3-methylpentanoate (2-oxo-3-methylvalerate) and of (2R)-2,3-dihydroxy-3-methylbutanoate (2,3-dihydroxyisovalerate) into 2-oxo-3-methylbutanoate (2-oxoisovalerate), the penultimate precursor to L-isoleucine and L-valine, respectively.
  Evidence for the pathway: by sequence model
Step 3 of 4: Dihydroxy-acid dehydratase 2, gene ilvD2 (MA_3373), UniProt Q8TKM8, EC 4.2.1.9
  (2R)-2,3-dihydroxy-3-methylbutanoate => 3-methyl-2-oxobutanoate + H2O [RHEA:24809]
  (2R,3R)-2,3-dihydroxy-3-methylpentanoate => (S)-3-methyl-2-oxopentanoate + H2O [RHEA:27694]
  Cofactors: [2Fe-2S] cluster, Mg(2+)
  Function: Functions in the biosynthesis of branched-chain amino acids. Catalyzes the dehydration of (2R,3R)-2,3-dihydroxy-3-methylpentanoate (2,3-dihydroxy-3-methylvalerate) into 2-oxo-3-methylpentanoate (2-oxo-3-methylvalerate) and of (2R)-2,3-dihydroxy-3-methylbutanoate (2,3-dihydroxyisovalerate) into 2-oxo-3-methylbutanoate (2-oxoisovalerate), the penultimate precursor to L-isoleucine and L-valine, respectively.
  Evidence for the pathway: by sequence model
